Organism: Homo sapiens
Type: enzyme
EC: 3.4.24.56
Location: Cytoplasm; Cell surface
General function: Involved in catalytic activity
Specific function: Plays a role in the cellular breakdown of insulin, IAPP, glucagon, bradykinin, kallidin and other peptides, and thereby plays a role in intercellular peptide signaling. Degrades amyloid formed by APP and IAPP. May play a role in the degradation and clearance of naturally secreted amyloid beta-protein by neurons and microglia
Domains: Peptidase_M16 (PF00675), Peptidase_M16_C (PF05193)

Associated metabolites:
Zinc; Bacitracin (PMID 11752352, 8484964); Glucagon; Kallidin

Gene Ontology:
Function: cation binding; metalloendopeptidase activity; endopeptidase activity; peptidase activity, acting on l-amino acid peptides; peptidase activity; ion binding; hydrolase activity; transition metal ion binding; zinc ion binding; catalytic activity; binding; metal ion binding
Process: metabolic process; proteolysis; protein metabolic process; macromolecule metabolic process

References:
PMID 15489334, PMID 19608861, PMID 15164054, PMID 17051221, PMID 3059494, PMID 2293021, PMID 10684867, PMID 17055432, PMID 17553876, PMID 17613531, PMID 18986166

Protein: Insulin-degrading enzyme (gene IDE, UniProt P14735, HMDBP10019, locus 10q23-q25); also called Abeta-degrading protease, Insulin protease, Insulinase, Insulysin